Organism: Homo sapiens
Source: CellChatDB, pathway

Members (41):
APCDD1, BAMBI, CER1, DKK1, DKK2, DKK4, DRAXIN, FRZB, IGFBP4, NOTUM, PORCN, RNF43, RSPO1, RSPO2, RSPO3, RSPO4, SERPINF1, SFRP1, SFRP2, SFRP4, SFRP5, SOST, SOSTDC1, WIF1, WNT1, WNT10A, WNT10B, WNT16, WNT2, WNT2B, WNT3, WNT3A, WNT4, WNT6, WNT7A, WNT7B, WNT8A, WNT8B, WNT9A, WNT9B, ZNRF3

Category: WNT